wcaM, colanic acid biosynthesis protein (Escherichia coli K-12)

Lipid-related gene in the LIPID MAPS Proteome Database (LMP007783). Gene ID 946561. UniProt P71244.

Synonyms: ECK2037; JW2028; yefK
Summary: Verified Tat substrate: [More information is available at EcoGene: EG12651]. Sequence similarity suggests that YefK may contain -barrel structure(s) . [More information is available at EcoCyc: G7094].
Pathway: Slime biogenesis; slime polysaccharide biosynthesis.
Ptm: Exported by the Tat system. The position of the signal peptide cleavage has not been experimentally proven.
GO process: lipopolysaccharide biosynthetic process (IEA); slime layer polysaccharide biosynthetic process (IEA)
Domains: Colanic_acid_synth_WcaM; Pectin lyase fold; Pectin lyase fold/virulence factor